hsa-mir-431-5p
Type: microRNA
Organism: Homo sapiens
Identifier: URS000043908D_9606

Targets:
1. hsa-mir-431-5p (microRNA) represses the expression of XIAP by post transcriptional regulation. PMID 33023644